MNXR201499: reaction in the MetaNetX namespace

Reaction: S-adenosyl-L-homocysteine + H(+) + (R)-metanephrine = S-adenosyl-L-methionine + (R)-normetanephrine
Mass and charge balanced.
Compounds:
- S-adenosyl-L-homocysteine (MNXM1102167; chebi:57856), C14H20N6O5S, charge 0, SMILES NC1=NC=NC2=C1N=CN2[C@@H]1O[C@H](CSCC[C@H]([NH3+])C(=O)[O-])[C@@H](O)[C@H]1O
- H(+) (MNXM1; mnx:PROTON), H, charge 1, SMILES [H+]
- (R)-metanephrine (MNXM734904; chebi:189646), C10H16NO3, charge 1, SMILES C[NH2+]C[C@H](O)C1=CC(OC)=C(O)C=C1
- S-adenosyl-L-methionine (MNXM1363767; chebi:59789), C15H23N6O5S, charge 1, SMILES C[S+](CC[C@H]([NH3+])C(=O)[O-])C[C@H]1O[C@@H](N2C=NC3=C2N=CN=C3N)[C@H](O)[C@@H]1O
- (R)-normetanephrine (MNXM734923; chebi:189645), C9H14NO3, charge 1, SMILES COC1=C(O)C=CC([C@@H](O)C[NH3+])=C1

The same reaction in each source database:
- Rhea 70683: (R)-normetanephrine + S-adenosyl-L-methionine = (R)-metanephrine + S-adenosyl-L-homocysteine + H(+)
